Pathway: protoporphyrin-IX biosynthesis
Organism: Oryza sativa subsp. indica (Rice)

Class: Porphyrin-containing compound metabolism

Sub-pathway: 5-aminolevulinate from L-glutamyl-tRNA(Glu)
Step 1 of 2: Glutamyl-tRNA reductase, chloroplastic, gene OsI_033071, UniProt A2Z928, EC 1.2.1.70
  (S)-4-amino-5-oxopentanoate + tRNA(Glu) + NADP(+) = L-glutamyl-tRNA(Glu) + NADPH + H(+) [RHEA:12344]
  Location: Plastid, chloroplast
  Function: Catalyzes the NADPH-dependent reduction of glutamyl-tRNA(Glu) to glutamate 1-semialdehyde (GSA).
